An enzyme

[Reaction]
* L-kynurenine + NADPH + H+ + O2 = 3-hydroxy-L-kynurenine + NADP+ + H2O

[Reactions in KEGG]
* L-Kynurenine + Oxygen + NADPH + H+ <=> 3-Hydroxy-L-kynurenine + NADP+ + H2O (R01960)

[Substrates]
* L-kynurenine; NADPH; H+; O2

[Products]
* 3-hydroxy-L-kynurenine; NADP+; H2O

[Pathways]
* Tryptophan metabolism (map00380)
* Metabolic pathways (map01100)

Name of this enzyme: kynurenine 3-monooxygenase
EC 1.14.13.9
Class: Oxidoreductases > Acting on paired donors, with incorporation or reduction of molecular oxygen > With NADH or NADPH as one donor, and incorporation of one atom of oxygen into the other donor
Systematic name: L-kynurenine,NADPH:oxygen oxidoreductase (3-hydroxylating)
Also called: kynurenine 3-hydroxylase; kynurenine hydroxylase; L-kynurenine-3-hydroxylase

[Comment]
* A flavoprotein (FAD).

[Orthologs]
* kynurenine 3-monooxygenase (KMO, BNA4, K00486): human KMO; budding yeast BNA4

[History]
* EC 1.14.13.9 created 1961 as EC 1.99.1.5, transferred 1965 to EC 1.14.1.2, transferred 1972 to EC 1.14.13.9

[References]
* de Castro FT et al. Reduced triphosphopyridinenucleotide requirement for the enzymatic formation of 3-hydroxykynurenine from L-kynurenine. J Am Chem Soc 78:2904-2905 (1956)
* Okamoto H and Hayaishi O. Flavin adenine dinucleotide requirement for kynurenine hydroxylase of rat liver mitochondria. Biochem Biophys Res Commun 29:394-9 (1967) PMID:6076241
* SAITO Y et al. Studies on oxygenases; enzymatic formation of 3-hydroxy-L-kynurenine from L-kynurenine. J Biol Chem 229:921-34 (1957) PMID:13502353
